PyrR regulon
Anoxybacillus flavithermus WK1, RegPrecise 3

Biological process: Pyrimidine metabolism
Effector: PyrR
Regulator family: RF00515
Regulog: PyrR - Bacillales
Regulator type: RNA regulatory element
Size: 10 genes in 3 operons
Method: comparative genomics reconstruction; positions are relative to the first gene's start codon

Regulated operons:
- pyrB-pyrC-carA-carB-pyrK-pyrD-pyrF-pyrE. Element: ACACACCTTTTAAAA... at -143 (score 67). Genes: pyrB (Aflv_1806): Aspartate carbamoyltransferase (EC 2.1.3.2); pyrC (Aflv_1805): Dihydroorotase (EC 3.5.2.3); carA (Aflv_1804): Carbamoyl-phosphate synthase small chain (EC 6.3.5.5); carB (Aflv_1803): Carbamoyl-phosphate synthase large chain (EC 6.3.5.5); pyrK (Aflv_1802): Dihydroorotate dehydrogenase electron transfer subunit (EC 1.3.3.1); pyrD (Aflv_1801): Dihydroorotate dehydrogenase, catalytic subunit (EC 1.3.3.1); pyrF (Aflv_1800): Orotidine 5'-phosphate decarboxylase (EC 4.1.1.23); pyrE (Aflv_1799): Orotate phosphoribosyltransferase (EC 2.4.2.10).
- pyrP. Element: GCACCCTTTTTAAAA... at -120 (score 52.7). Genes: pyrP (Aflv_1807): Uracil permease.
- pyrR. Element: AAAGACCTTTAAGTT... at -97 (score 63.8). Genes: pyrR (Aflv_1808): Uracil phosphoribosyltransferase (EC 2.4.2.9) / Pyrimidine operon regulatory protein PyrR.
